EC 2.7.11.30: receptor protein serine/threonine kinase (BRENDA) (part 1 of 3)

Protein:
- Homo sapiens, Mus musculus, Gallus gallus, Rattus norvegicus, Glycine soja [Ge 2004, Peng 2005, Sawyer 2004, Desgrosellier 2005, Zhang 2006, Liu 2003, Harrison 2003, Kim 2004, Yakymovych 2004, Ungefroren 2005, Lux 2005, Goumans 2003, Halder 2005, Fink 2003, Watanabe 2008, Kim 2008, Xu 2008a, Bueno 2008, Zhao 2008, Xu 2008b, Upton 2009, Li 2008, Sun 2013, Li 2020]
- Booroola ewes; Ovis aries [Young 2008]
- Japanese flounder; Paralichthys olivaceus [Liu 2018]
- male sprague-dawley rats; Rattus norvegicus [Long 2009]
- wild-type and endoglin +/- mice; Mus musculus [Mahmoud 2009]
- ACVR1C (Q8NER5) (gene ACVRIC, activin receptor type 1C precursor, four GenBank entries; several isoforms by alternative splicing); Homo sapiens [Roberts 2003]
- ACVRL1 (P37023); Homo sapiens [Fujiwara 2008, Haneen 2009]
- Q6GZL5 (3 isozymes); Schistosoma mansoni [Forrester 2004]
- RIPK2 (O43353); Homo sapiens [Ota 2018]
- TGFBR1 (P36897); Homo sapiens [Ottesen 2004, Zhou 2008, Zhou 2011, Chen 2016]
- Tgfbr1 (P80204) (female Sprague-Dawley rats); Rattus norvegicus [Mazerbourg 2004]

Natural substrates and products:
- ALK1 mutations cause hereditary hemorrhagic telangiectasia in association with pulmonary arterial hypertension, PAH, in patients; Homo sapiens [Fujiwara 2008]
- ALK6 modulates follicle-stimulating hormone secretion; Ovis aries [Young 2008]
- ALK7 induces apoptosis of pancreatic beta cells and beta cell lines via Smad2-caspase3 pathways causing diabetes of type 1 and 2, ALK7 activation suppresses Akt activation; Rattus norvegicus [Zhang 2006]
- ALK7 is a receptor for nodal and activin AB and B, overview. The insulin promoter is activated by Smad2, Smad3 and the pancreatic and duodenal homeobox factor-1, PDX-1, in the ALK7 pathway, overview; Homo sapiens [Watanabe 2008]
- TGF-beta is responsible for induction of growth arrest in cells via the transforming growth factor-beta receptor I, the inhibition can be blocked by cell treatment with SD-093overview; Homo sapiens [Ge 2004]
- TGF-beta mediates activation of Smad2 and Smad3 in a differentiated way dependent on the developmental and activationstages of the cells, regulation, overview; Rattus norvegicus [Liu 2003]
- TGF-beta receptor kinase inhibitor LY2109761 reverses the anti-apoptotic effects of TGF-beta1 in myelo-monocytic leukaemic cells, overview; Homo sapiens [Xu 2008a]
- TGF-beta regulates the activation state of endothelium via two opposing type I receptor/Smad pathways: ALK1 induces Smad1/5 phosphorylation leading to increased endothelial cell proliferation and migration, while ALK5 promotes Smad2/3 activation and inhibits both processes, regulation overview; Mus musculus [Goumans 2003]
- TGF-beta signaling is involved in a wide range of cellular processes and various disease states in humans, R-Smad phosphorylation plays a key role; Homo sapiens [Ottesen 2004]
- TGF-beta signals via its receptor type I and type II, ALK5 mediates most of the TGF-beta signaling, misexpression of ALK2, being constitutively active, in nontransforming ventricular, endocardial cells causes epithelial-mesenchymal transformation, EMT, which can be inhibited by Smad6, since ALK2 alone is sufficient to cause EMT, overview; Gallus gallus [Desgrosellier 2005]
- activin receptor-like kinase-7, ALK7, induces apoptosis through activation of MAPKs, e.g. SEK1, in a Smad3-dependent mechanism in hepatoma cells; Homo sapiens [Kim 2004]
- cyclin G2 mRNA is strongly up-regulated by Nodal and ALK7, Nodal and ALK7 decrease the expression of Skp1 and Skp2 and increase cyclin G2 levels. The antiproliferative effect of Nodal/ALK7 on ovarian cancer cells is in part mediated by cyclin G2, regulation, overview; Homo sapiens [Xu 2008b]
- diverse ligand members of the TGF-beta family interact with a limited number of receptors in a combinatorial manner to activate two downstream Smad pathways; Rattus norvegicus [Mazerbourg 2004]
- in TGF-beta signaling, phosphorylated Smad2 and Smad3 form a complex with tumor suppressor Smad4, the complex is translocated to the nucleus, nuclear translocation of Smad2 and Smad3 in absence of Smad4 is not sufficient for TGF-beta-induced transcriptional responses, Smad4 mutations occur in some human cancers and inactivate the TGF-beta signaling, overview; Homo sapiens [Fink 2003]
- signaling by RON, a phosphotyrosine kinase receptor, cooperates with Smad4-independent TGF-beta signaling to promote cell motility and invasion, knocking down RON expression in Smad4-deficient cells suppresses TGF-beta-mediated motility and invasion. Functional inactivation by site-directed mutations of two Smad binding sites on the RON promoter inhibits TGF-beta-mediated repression of RON promoter activity, cross-talk of Smad4-independent TGF-beta signaling and the RON pathway promotes an invasive phenotype, overview; Homo sapiens [Zhao 2008]
- the TGF-beta pathway is overactivated in myelodysplastic syndrome, MDS, involving ineffective hematopoiesis leading to peripheral cytopenias. Suppression of the TGF-beta signaling leads to in vitro enhancement of hematopoiesis, overview. TBRi inhibition can improve anemia in a model of bone marrow failure, overview; Homo sapiens [Zhou 2008]
- the TGF-beta receptor kinase is involved in transforming growth in advanced carcinogenesis and in epithelial-to-mesenchymal cell transition, EMT, overview; Homo sapiens [Halder 2005]
- the TGF-beta type I receptor/ALK5-dependent activation of the GADD45beta gene mediates the induction of biglycan expression by TGF-beta, th TGF-beta type II receptor is required for for TGF-beta binding and signaling induction activity, overview; Homo sapiens [Ungefroren 2005]
- the enzyme is involved in p38 MAPK activation; Mus musculus, Homo sapiens [Sawyer 2004]
- additional information; comment, then products: ALK4 forms a complex with type II serine/threonine transmembrane receptor ActRIIB or ActRII and activin for initiation of signaling, ALK3 forms a complex with bone morphogenetic protein-2 (not stated); Homo sapiens [Harrison 2003]
- ATP + [actividin receptor] -> ADP + [actividin receptor] phosphate; Homo sapiens [Xu 2008b]
- ATP + [actividin receptor] -> ADP + [actividin receptor] phosphate (activins regulate pancreatic development, differentiation and insulin secretion, insulin gene is a target in activin receptor-like kinase 7 signaling pathway in pancreatic beta-cells, SBE and A/GG elements of the human insulin promoter are involved in the regulation of the ALK7 signal, regulation, overview); Homo sapiens [Watanabe 2008]
- ATP + [receptor-protein] -> ADP + [receptor-protein] phosphate; Gallus gallus [Li 2020]
- ATP + [TGF-beta receptor I] -> ADP + [TGF-beta receptor I] phosphate; Homo sapiens [Zhou 2008, Bueno 2008]
- ATP + [TGF-beta receptor I] -> ADP + [TGF-beta receptor I] phosphate (TGF-beta signalling pathway regulation, overview); Homo sapiens [Zhao 2008]
- ATP + [TGF-beta receptor II] -> ADP + [TGF-beta receptor II] phosphate (regulation and metabolism, overview); Homo sapiens [Xu 2008a]
- ATP + Smad -> ADP + phosphorylated Smad (involved in ALK5 activation of p38 MAPK signaling and of GADDbeta45 and BGN expression induced by TGF-beta); Homo sapiens [Ungefroren 2005]
- ATP + Smad1 -> ADP + phosphorylated Smad1 (phosphorylation by ALK1); Mus musculus [Goumans 2003]
- ATP + Smad2 -> ADP + phosphorylated Smad2; Mus musculus, Homo sapiens [Yakymovych 2004, Chen 2016]
- ATP + Smad2 -> ADP + phosphorylated Smad2 (ALK7 is involved in regulation of cell proliferation and apoptosis, regulation, overview); Rattus norvegicus [Zhang 2006]
- ATP + Smad2 -> ADP + phosphorylated Smad2 (GDF-9-induced phosphorylation); Rattus norvegicus [Mazerbourg 2004]
- ATP + Smad2 -> ADP + phosphorylated Smad2 (TGF-beta- or actividin-induced phosphorylation); Homo sapiens [Ge 2004]
- ATP + Smad2 -> ADP + phosphorylated Smad2 (TGF-beta-induced phosphorylation by TbetaRI receptor kinase at both phosphorylation sites Ser465 and Ser467 leads to release of Smad2 from membrane-anchored protein SARA and signaling co-mediator Smad4, translocation into the nucleus, and regulation of target gene expression); Homo sapiens [Ottesen 2004]
- ATP + Smad2 -> ADP + phosphorylated Smad2 (TGF-beta-mediated activation of Smad2 by the TGF-beta receptor); Rattus norvegicus, Homo sapiens [Liu 2003, Fink 2003]
- ATP + Smad2 -> ADP + phosphorylated Smad2 (phosphorylation by ALK5); Mus musculus [Goumans 2003]
- ATP + Smad2 -> ADP + phosphorylated Smad2 (step in the MAPK signaling pathway via JNK and p38); Homo sapiens [Kim 2004]
- ATP + Smad3 -> ADP + phosphorylated Smad3; Mus musculus, Homo sapiens [Yakymovych 2004, Chen 2016]
- ATP + Smad3 -> ADP + phosphorylated Smad3 (ALK7); Rattus norvegicus [Zhang 2006]
- ATP + Smad3 -> ADP + phosphorylated Smad3 (GDF-9-induced phosphorylation); Rattus norvegicus [Mazerbourg 2004]
- ATP + Smad3 -> ADP + phosphorylated Smad3 (TGF-beta-mediated activation of Smad3 by the TGF-beta receptor); Rattus norvegicus, Homo sapiens [Liu 2003, Fink 2003]
- ATP + Smad3 -> ADP + phosphorylated Smad3 (phosphorylation by ALK5); Mus musculus [Goumans 2003]
- ATP + Smad3 -> ADP + phosphorylated Smad3 (step in the MAPK signaling pathway via JNK and p38); Homo sapiens [Kim 2004]
- ATP + Smad5 -> ADP + phosphorylated Smad5 (phosphorylation by ALK1); Mus musculus [Goumans 2003]

Substrates and products:
- ALK2 and ALK5 are type I receptors; Gallus gallus [Desgrosellier 2005]
- ALK5 performs autophosphorylation, substrate specificities of recombinant wild-type and mutant T204D ALK5, ALK5 is the intracellular domain of the transforming growth factor beta type-I receptor; Homo sapiens [Peng 2005]
- GDF-9 does not induce phosphorylation of Smad1; Rattus norvegicus [Mazerbourg 2004]
- substrate specificity of transforming growth factor-beta receptor I; Mus musculus [Yakymovych 2004]
- ALK4 forms a complex with type II serine/threonine transmembrane receptor ActRIIB or ActRII and activin for initiation of signaling, ALK3 forms a complex with bone morphogenetic protein-2; products: (not stated); Homo sapiens [Harrison 2003]
- ATP + [actividin receptor] -> ADP + [actividin receptor] phosphate; Homo sapiens [Watanabe 2008]
- ATP + [TGF-beta receptor I] -> ADP + [TGF-beta receptor I] phosphate; Homo sapiens [Zhao 2008]
- ATP + [TGF-beta receptor II] -> ADP + [TGF-beta receptor II] phosphate; Homo sapiens [Xu 2008a]
- ATP + KKVLTQMGSPSIRCS(P)SV(P)S -> ADP + ? (Smad3-derived peptide substrate); Homo sapiens [Peng 2005]
- ATP + KKVLTQMGSPSIRCS(P)SVA -> ADP + ? (Smad3-derived peptide substrate); Homo sapiens [Peng 2005]
- ATP + KKVLTQMGSPSIRCS(P)SVS -> ADP + ? (Smad3-derived peptide substrate); Homo sapiens [Peng 2005]
- ATP + KMGSPSVRCS(P)SMS -> ADP + ? (TGF-beta-induced phosphorylation by TbetaRI receptor kinase of the Smad2-derived, phosphorylated peptide substrate containing Ser465 phosphorylation site, poor activity with nonphosphorylated peptide substrate); Homo sapiens [Ottesen 2004]
- ATP + KVLTQMGSPSIRCS(P)SVS -> ADP + ? (Smad3-derived peptide substrate); Homo sapiens [Peng 2005]
- ATP + KVLTQMGSPSIRCSSV(P)S -> ADP + ? (Smad3-derived peptide substrate); Homo sapiens [Peng 2005]
- ATP + KVLTQMGSPSVRCS(P)SMS -> ADP + ? (Smad2-derived peptide substrate); Homo sapiens [Peng 2005]
- ATP + KVLTQMGSPSVRCSSMS -> ADP + ? (Smad2-derived peptide substrate); Homo sapiens [Peng 2005]
- ATP + KVLTQMGSPSVRCSSMS(P)S -> ADP + ? (Smad2-derived peptide substrate); Homo sapiens [Peng 2005]
- ATP + Smad -> ADP + phosphorylated Smad; Homo sapiens [Ungefroren 2005]
- ATP + Smad2 -> ADP + phosphorylated Smad2 (ALK7); Rattus norvegicus [Zhang 2006]
- ATP + Smad2 -> ADP + phosphorylated Smad2 (TGF-beta-induced phosphorylation by TbetaRI receptor kinase at two phosphorylation sites Ser465 and Ser467 within the MH2 domain, activity with Smad2 analogues, overview); Homo sapiens [Ottesen 2004]
- ATP + Smad2 -> ADP + phosphorylated Smad2 (TGF-beta-induced phosphorylation of Arg462 and Cys463 by TbetaR-I, no activity with Smad2 mutant R462I/C463A by TbetaR-I, Smad2 is no substrate of TbetaR-II and BMP type II receptor); Mus musculus [Yakymovych 2004]
- ATP + Smad2 -> ADP + phosphorylated Smad2 (phosphorylation by ALK7); Homo sapiens [Kim 2004]
- ATP + Smad2 -> ADP + phosphorylated Smad2 (phosphorylation by the TGF-beta receptor); Rattus norvegicus [Liu 2003]
- ATP + Smad2 -> ADP + phosphorylated Smad2 (recombinant GST-fusion Smad2 substrate expressed in Escherichia coli, TGF-beta- or actividin-induced phosphorylation of the two C-terminal Ser residues in the Ser-Ser-Xaa-Ser motif); Homo sapiens [Ge 2004]
- ATP + Smad2 -> ADP + phosphorylated Smad2 (the substrate is a tumor suppressor); Homo sapiens [Fink 2003]
- ATP + Smad3 -> ADP + phosphorylated Smad3 (TGF-beta-induced C-terminal phosphorylation); Mus musculus [Yakymovych 2004]
- ATP + Smad3 -> ADP + phosphorylated Smad3 (phosphorylation by ALK7); Homo sapiens [Kim 2004]
- ATP + Smad3 -> ADP + phosphorylated Smad3 (phosphorylation by the TGF-beta receptor); Rattus norvegicus [Liu 2003]
- ATP + Smad3 -> ADP + phosphorylated Smad3 (the substrate is a tumor suppressor); Homo sapiens [Fink 2003]

Cofactors:
- ATP; Homo sapiens, Mus musculus, Rattus norvegicus [Ge 2004, Ottesen 2004, Peng 2005, Sawyer 2004, Zhang 2006, Liu 2003, Harrison 2003, Kim 2004, Yakymovych 2004, Ungefroren 2005, Goumans 2003, Mazerbourg 2004, Halder 2005, Fink 2003, Watanabe 2008, Zhou 2008, Xu 2008a, Bueno 2008, Zhao 2008, Xu 2008b, Chen 2016]

Metals and ions:
- Mg2+; Homo sapiens, Mus musculus [Ottesen 2004, Peng 2005, Yakymovych 2004, Watanabe 2008, Zhou 2008, Xu 2008a, Bueno 2008, Zhao 2008, Xu 2008b]
- Mg2+ (required); Homo sapiens [Chen 2016]
- Mn2+; Homo sapiens, Mus musculus [Ge 2004, Ottesen 2004, Yakymovych 2004]

Activators (+):
- increased D-glucose and palmitate concentrations increase the ALK7 enzyme expression in INS-1 cells; Rattus norvegicus [Zhang 2006]
- actividin (TGF-beta receptor I and ALK7 possess an actividin receptor-binding domain); Homo sapiens [Roberts 2003]
- actividin (activates Smad2 phosphorylation via type I receptor kinases); Homo sapiens [Ge 2004]
- actividin (binds and activates the type I receptor ALK7); Rattus norvegicus [Zhang 2006]
- actividin A required for activity in a complex formed with ALK4 and ActRIIB or ActRII, identification of the functional binding site; Homo sapiens [Harrison 2003]
- actividin B required for activity in a complex formed with ALK4 and ActRIIB or ActRII, identification of the functional binding site; Homo sapiens [Harrison 2003]
- ALK5 (is important for ALK1/TGF-beta signaling); Mus musculus [Goumans 2003]
- growth differentiation factor-9 (i.e. GDF-9, interacts with bone morphogenetic protein type II receptor, and activates type I actividin receptor-like kinase 5, ALK5, GDF-9 belongs to the TGF-beta family, no stimulation of receptors ALK1, ALK2, ALK3, and ALKA6 by GDF-9); Rattus norvegicus [Mazerbourg 2004]
- nodal; Homo sapiens [Roberts 2003]
- SARA protein (i.e. Smad anchor for receptor activation protein, binding site for co-modulator Smad4, modulates self-association of partially phosphorylated Smad2 preventing premature release of monophosphorylated substrate, interaction with Smad2 via the Smad2 MH2 domain); Homo sapiens [Ottesen 2004]
- TGF-beta; Mus musculus, Homo sapiens, Gallus gallus [Sawyer 2004, Desgrosellier 2005, Kim 2004]
- TGF-beta (a potent regulator of cell proliferation, differentiation, motility, and apoptosis, binds to and activates serine/threonine receptors that phosphorylate Smad2 and Smad3); Mus musculus [Yakymovych 2004]
- TGF-beta (activates the TGF-beta receptor by direct binding); Homo sapiens [Fink 2003]
- TGF-beta (activates the TGF-beta type I receptor kinase by binding, affects BGN and GADDbeta45 expression in PANC-1 and M-63 cells via ALK5 and Smad phosphorylation/activation, overview); Homo sapiens [Ungefroren 2005]
- TGF-beta (activates the type II and type I membrane receptors, e.g. ALK1 and ALK5); Mus musculus [Goumans 2003]
- TGF-beta (binds and activates the TGF-beta receptor kinase, promotes transforming growth in advanced carcinogenesis, influences transcription activity of cells); Homo sapiens [Halder 2005]
- TGF-beta (binds and activates the TGF-beta receptor, treatment of cells with TGF-beta increaes the production of matrix proteins); Rattus norvegicus [Liu 2003]
- TGF-beta (binds and activates the TGF-family receptor kinases of type I and type II, e.g. type I receptor ALK7); Rattus norvegicus [Zhang 2006]
- TGF-beta (binds to and activates TbetaRI receptor kinase that phosphorylates Smad2); Homo sapiens [Ottesen 2004]
- TGF-beta (i.e. transforming growth factor-beta, interacts with and activates type I transforming growth factor-beta receptor); Homo sapiens [Ge 2004]
- TGF-beta (interacts with and activates type I actividin receptor-like kinase 5, ALK5); Rattus norvegicus [Mazerbourg 2004]
- TGF-beta 3 (binds and activates ALK5); Homo sapiens [Lux 2005]

Inhibitors (-):
- ALK1 mediates inhibition of the ALK5/Smad2/3 pathway; Mus musculus [Goumans 2003]
- LY294002 completely abolishes the ALK7 mutant T194D/Smad3-induced synergistic effect by inhibiting interaction between the Smad3-Linker and PDX-1; Homo sapiens [Watanabe 2008]
- a dominant negative SEK1 mutant abolishes the ALK7-induced apoptosis; Homo sapiens [Kim 2004]
- inhibitory potency of 5-(pyridin-2-yl)thiazole inhibitors, overview; Rattus norvegicus [Kim 2008]
- no inhibition of GDF-9-induced receptor activation by Smad6; Rattus norvegicus [Mazerbourg 2004]
- (1'R,5'S,6'S)-2-(3',5'-dibromo-1',6'-dihydroxy-4'-oxocyclohex-2'-enyl) acetonitrile (the small dibromotyrosine derivative purified from Pseudoceratina sp. suppresses TGF-beta responsiveness by inhibiting TGF-beta type I receptor serine/threonine kinase activity. The compound inhibits the TGF-beta-stimulated transcriptional activations of 3TP-Lux and decreases phosphorylated Smad2/3 levels and the nuclear translocation of Smad2/3 increased by TGF-beta. The compound inhibits TGF-beta-induced EMT and wound healing of A-549 cells and is a potential therapeutic agent for fibrotic disease and cancer treatment. The compound has no effects on TGF-beta receptor synthesis but attenuates TGF-beta-induced transcriptional activation in Mv1Lu cells and TGF-beta-induced expression of fibronectin and PAI-1 in A549 and NMuMG cells and TGF-beta-induced cell migration); Homo sapiens [Chen 2016]
- 1-(1,3-benzodioxol-5-yl)-2-(6-ethylpyridin-2-yl)ethanone; Rattus norvegicus [Kim 2008]
- 1-(1,3-benzodioxol-5-yl)-2-(6-methylpyridin-2-yl)ethanone; Rattus norvegicus [Kim 2008]
- 1-(1,3-benzodioxol-5-yl)-2-bromo-2-(6-ethylpyridin-2-yl)ethanone; Rattus norvegicus [Kim 2008]
- 1-(1,3-benzodioxol-5-yl)-2-bromo-2-(6-methylpyridin-2-yl)ethanone; Rattus norvegicus [Kim 2008]
- 1-(1,3-benzodioxol-5-yl)-2-bromo-2-pyridin-2-ylethanone; Rattus norvegicus [Kim 2008]
- 1-(1,3-benzodioxol-5-yl)-2-pyridin-2-ylethanone; Rattus norvegicus [Kim 2008]
- 2,6-lutidine (i.e. 2,6-dimethylpyridine); Rattus norvegicus [Kim 2008]
- 2-(6-ethylpyridin-2-yl)-1-quinoxalin-6-ylethanone; Rattus norvegicus [Kim 2008]
- 2-(6-methylpyridin-2-yl)-1-quinoxalin-6-ylethanone; Rattus norvegicus [Kim 2008]
- 2-bromo-2-(6-ethylpyridin-2-yl)-1-quinoxalin-6-ylethanone; Rattus norvegicus [Kim 2008]
- 2-bromo-2-(6-methylpyridin-2-yl)-1-quinoxalin-6-ylethanone; Rattus norvegicus [Kim 2008]
- 2-bromo-2-pyridin-2-yl-1-quinoxalin-6-ylethanone; Rattus norvegicus [Kim 2008]
- 2-picoline; Rattus norvegicus [Kim 2008]
- 2-pyridin-2-yl-1-quinoxalin-6-ylethanone; Rattus norvegicus [Kim 2008]
- 3-((4-(6-methylpyridin-2-yl)-5-(quinolin-6-yl)-1H-imidazol-2-yl)methyl)benzamide (IN-1233, inhibitor specifically inhibits TGF-beta signaling via ALK-5 by acting as a competitive inhibitor of the ATP-binding site, inhibition of activin receptor-like kinase-5 signaling in vivo with the selective small-molecule inhibitor prevents pulmonary arterial hypertension, right ventricular hypertrophy, and vascular remodeling after monocrotaline injection and inhibits the progression of established pulmonary arterial hypertension in this model); Rattus norvegicus [Long 2009]
- 3-([[4-(1,3-benzodioxol-5-yl)-5-(6-ethylpyridin-2-yl)-1,3-thiazol-2-yl]amino]methyl)benzamide; Rattus norvegicus [Kim 2008]
- 3-([[4-(1,3-benzodioxol-5-yl)-5-(6-ethylpyridin-2-yl)-1,3-thiazol-2-yl]amino]methyl)benzonitrile; Rattus norvegicus [Kim 2008]
- 3-([[4-(1,3-benzodioxol-5-yl)-5-(6-methylpyridin-2-yl)-1,3-thiazol-2-yl]amino]methyl)benzamide; Rattus norvegicus [Kim 2008]
- 3-([[4-(1,3-benzodioxol-5-yl)-5-(6-methylpyridin-2-yl)-1,3-thiazol-2-yl]amino]methyl)benzonitrile; Rattus norvegicus [Kim 2008]
- 3-([[4-(1,3-benzodioxol-5-yl)-5-pyridin-2-yl-1,3-thiazol-2-yl]amino]methyl)benzamide; Rattus norvegicus [Kim 2008]
- 3-([[4-(1,3-benzodioxol-5-yl)-5-pyridin-2-yl-1,3-thiazol-2-yl]amino]methyl)benzonitrile; Rattus norvegicus [Kim 2008]
- 3-([[5-(6-ethylpyridin-2-yl)-4-quinoxalin-6-yl-1,3-thiazol-2-yl]amino]methyl)benzonitrile; Rattus norvegicus [Kim 2008]
- 3-([[5-(6-methylpyridin-2-yl)-4-quinoxalin-6-yl-1,3-thiazol-2-yl]amino]methyl)benzonitrile; Rattus norvegicus [Kim 2008]
- 3-[[(5-pyridin-2-yl-4-quinoxalin-6-yl-1,3-thiazol-2-yl)amino]methyl]benzamide; Rattus norvegicus [Kim 2008]
- 3-[[(5-pyridin-2-yl-4-quinoxalin-6-yl-1,3-thiazol-2-yl)amino]methyl]benzonitrile; Rattus norvegicus [Kim 2008]
- 3-[[5-(6-ethylpyridin-2-yl)-4-(quinoxalin-6-yl)thiazol-2-ylamino]methyl]benzamide; Rattus norvegicus [Kim 2008]
- 3-[[5-(6-methylpyridin-2-yl)-4-(quinoxalin-6-yl)thiazol-2-ylamino]methyl]benzamide; Rattus norvegicus [Kim 2008]
- 4(quinolin-4-yl)-substituted 5,6-dihydro-4H-pyrrolo[1,2-b]pyrazole derivatives (IC50 of 0.00005-0.0013 mM); Homo sapiens [Sawyer 2004]
- 4(quinolin-4-yl)-substituted 5,6-dihydro-4H-pyrrolo[1,2-b]pyrazole derivatives (IC50 of 0.00015-0.0051 mM, overview); Mus musculus [Sawyer 2004]
- 4-(1,3-benzodioxol-5-yl)-5-(6-ethylpyridin-2-yl)-1,3-thiazol-2-amine; Rattus norvegicus [Kim 2008]
- 4-(1,3-benzodioxol-5-yl)-5-(6-methylpyridin-2-yl)-1,3-thiazol-2-amine; Rattus norvegicus [Kim 2008]
- 4-(1,3-benzodioxol-5-yl)-5-pyridin-2-yl-1,3-thiazol-2-amine; Rattus norvegicus [Kim 2008]
- 4-([[4-(1,3-benzodioxol-5-yl)-5-(6-ethylpyridin-2-yl)-1,3-thiazol-2-yl]amino]methyl)benzonitrile; Rattus norvegicus [Kim 2008]
- 4-([[4-(1,3-benzodioxol-5-yl)-5-(6-methylpyridin-2-yl)-1,3-thiazol-2-yl]amino]methyl)benzonitrile; Rattus norvegicus [Kim 2008]
- 4-([[4-(1,3-benzodioxol-5-yl)-5-pyridin-2-yl-1,3-thiazol-2-yl]amino]methyl)benzonitrile; Rattus norvegicus [Kim 2008]
- 4-([[5-(6-ethylpyridin-2-yl)-4-quinoxalin-6-yl-1,3-thiazol-2-yl]amino]methyl)benzamide; Rattus norvegicus [Kim 2008]
- 4-([[5-(6-ethylpyridin-2-yl)-4-quinoxalin-6-yl-1,3-thiazol-2-yl]amino]methyl)benzonitrile; Rattus norvegicus [Kim 2008]
- 4-([[5-(6-methylpyridin-2-yl)-4-quinoxalin-6-yl-1,3-thiazol-2-yl]amino]methyl)benzamide; Rattus norvegicus [Kim 2008]
- 4-([[5-(6-methylpyridin-2-yl)-4-quinoxalin-6-yl-1,3-thiazol-2-yl]amino]methyl)benzonitrile; Rattus norvegicus [Kim 2008]
- 4-[[(5-pyridin-2-yl-4-quinoxalin-6-yl-1,3-thiazol-2-yl)amino]methyl]benzamide; Rattus norvegicus [Kim 2008]
- 4-[[(5-pyridin-2-yl-4-quinoxalin-6-yl-1,3-thiazol-2-yl)amino]methyl]benzonitrile; Rattus norvegicus [Kim 2008]
- 4-phenyl substituted pyrazole inhibitors (inhibitory potency of 4-phenyl substituted pyrazole derivatives, IC50 of 30-555 nM, overview); Homo sapiens [Peng 2005]
- 4-phenyl-substituted 5,6-dihydro-4H-pyrrolo[1,2-b]pyrazole derivatives (IC50 of 0.000005-0.0195 mM); Homo sapiens [Sawyer 2004]
- 4-phenyl-substituted 5,6-dihydro-4H-pyrrolo[1,2-b]pyrazole derivatives (IC50 of 0.00011-0.020 mM, overview); Mus musculus [Sawyer 2004]
- 5-(6-ethylpyridin-2-yl)-4-quinoxalin-6-yl-1,3-thiazol-2-amine; Rattus norvegicus [Kim 2008]
- 5-(6-methylpyridin-2-yl)-4-quinoxalin-6-yl-1,3-thiazol-2-amine; Rattus norvegicus [Kim 2008]
- 5-pyridin-2-yl-4-quinoxalin-6-yl-1,3-thiazol-2-amine; Rattus norvegicus [Kim 2008]
- 6-ethyl-2-methylpyridine (i.e. 2-ethyl-6-methylpyridine); Rattus norvegicus [Kim 2008]
- A-83-01; Rattus norvegicus [Kim 2008]
- calphostin C; Homo sapiens [Watanabe 2008]
- GW6604; Rattus norvegicus [Kim 2008]
- IN-1130; Rattus norvegicus [Kim 2008]
- IN-1166; Rattus norvegicus [Kim 2008]
- LY-2157299 (LY-2157299 inhibits TGF-beta mediated SMAD2 activation and hematopoietic suppression in primary hematopoietic stem cells. In vivo administration of LY-2157299 ameliorates anemia in a TGF-beta overexpressing transgenic mouse model of bone marrow failure. Treatment with LY-2157199 stimulates hematopoiesis from primary myelodysplastic syndrome bone marrow specimens); Homo sapiens [Zhou 2011]
- LY2109761 (TGF-beta receptor kinase inhibitor LY2109761 reverses the anti-apoptotic effects of TGF-beta1 in myelo-monocytic leukaemic cells, it LY2109761 enhanced apoptosis only in the presence of exogenously added TGF-beta1); Homo sapiens [Xu 2008a]
- LY2157299 (inhibits Smad3 and Smad3 phosphorylation and antagonizes TGF-beta receptor I kinase activity in vivo in human cancer cells implanted into nude mice, pharmacokinetic model, overview); Homo sapiens [Bueno 2008]
- LY364947 (IC50 is 31 nM); Mus musculus [Sawyer 2004]
- LY364947 (IC50 is 51 nM); Homo sapiens [Sawyer 2004]
- LY364947 (competitive to ATP, noncompetitive to the peptide substrate, IC50 is 175 nM, mechanism); Homo sapiens [Peng 2005]
- LY566578 (competitive to ATP, noncompetitive to the peptide substrate, IC50 is 70 nM, mechanism); Homo sapiens [Peng 2005]
- LY580276; Rattus norvegicus [Kim 2008]
- LY580276 (competitive to ATP, noncompetitive to the peptide substrate, IC50 is 580 nM, mechanism); Homo sapiens [Peng 2005]
- PD98059; Homo sapiens [Watanabe 2008]

References:
[Ge 2004] Ge, R.; Rajeev, V.; Subramanian, G.; Reiss, K.A.; Liu, D.; Higgins, L.; Joly, A.; Dugar, S.; Chakravarty, J.; Henson, M.; McEnroe, G.; Schreiner, G.; Reiss, M. Selective inhibitors of type I receptor kinase block cellular transforming growth factor-beta signaling (2004), Biochem. Pharmacol., 68, 41-50.
[Ottesen 2004] Ottesen, J.J.; Huse, M.; Sekedat, M.D.; Muir, T.W. Semisynthesis of phosphovariants of Smad2 reveals a substrate preference of the activated TbetaRI kinase (2004), Biochemistry, 43, 5698-5706.
[Peng 2005] Peng, S.B.; Yan, L.; Xia, X.; Watkins, S.A.; Brooks, H.B.; Beight, D.; Herron, D.K.; Jones, M.L.; Lampe, J.W.; McMillen, W.T.; Mort, N.; Sawyer, J.S.; Yingling, J.M. Kinetic characterization of novel pyrazole TGF-beta receptor I kinase inhibitors and their blockade of the epithelial-mesenchymal transition (2005), Biochemistry, 44, 2293-2304.
[Roberts 2003] Roberts, H.J.; Hu, S.; Qiu, Q.; Leung, P.C.; Caniggia, I.; Gruslin, A.; Tsang, B.; Peng, C. Identification of novel isoforms of activin receptor-like kinase 7 (ALK7) generated by alternative splicing and expression of ALK7 and its ligand, Nodal, in human placenta (2003), Biol. Reprod., 68, 1719-1726.
[Sawyer 2004] Sawyer, J.S.; Beight, D.W.; Britt, K.S.; Anderson, B.D.; Campbell, R.M.; Goodson, T.Jr.; Herron, D.K.; Li, H.Y.; McMillen, W.T.; Mort, N.; Parsons, S.; Smith, E.C.; Wagner, J.R.; Yan, L.; Zhang, F.; Yingling, J.M. Synthesis and activity of new aryl- and heteroaryl-substituted 5,6-dihydro-4H-pyrrolo[1,2-b]pyrazole inhibitors of the transforming growth factor-beta type I receptor kinase domain (2004), Bioorg. Med. Chem. Lett., 14, 3581-3584.
[Desgrosellier 2005] Desgrosellier, J.S.; Mundell, N.A.; McDonnell, M.A.; Moses, H.L.; Barnett, J.V. Activin receptor-like kinase 2 and Smad6 regulate epithelial-mesenchymal transformation during cardiac valve formation (2005), Dev. Biol., 280, 201-210.
[Zhang 2006] Zhang, N.; Kumar, M.; Xu, G.; Ju, W.; Yoon, T.; Xu, E.; Huang, X.; Gaisano, H.; Peng, C.; Wang, Q. Activin receptor-like kinase 7 induces apoptosis of pancreatic beta cells and beta cell lines (2006), Diabetologia, 49, 506-518.
[Liu 2003] Liu, C.; Gaca, M.D.; Swenson, E.S.; Vellucci, V.F.; Reiss, M.; Wells, R.G. Smads 2 and 3 are differentially activated by transforming growth factor-beta (TGF-beta) in quiescent and activated hepatic stellate cells. Constitutive nuclear localization of Smads in activated cells is TGF-beta-independent (2003), J. Biol. Chem., 278, 11721-11728.
[Harrison 2003] Harrison, C.A.; Gray, P.C.; Koerber, S.C.; Fischer, W.; Vale, W. Identification of a functional binding site for activin on the type I receptor ALK4 (2003), J. Biol. Chem., 278, 21129-21135.
[Kim 2004] Kim, B.C.; van Gelder, H.; Kim, T.A.; Lee, H.J.; Baik, K.G.; Chun, H.H.; Lee, D.A.; Choi, K.S.; Kim, S.J. Activin receptor-like kinase-7 induces apoptosis through activation of MAPKs in a Smad3-dependent mechanism in hepatoma cells (2004), J. Biol. Chem., 279, 28458-28465.
[Yakymovych 2004] Yakymovych, I.; Heldin, C.H.; Souchelnytskyi, S. Smad2 phosphorylation by type I receptor. Contribution of arginine 462 and cysteine 463 In the C terminus of Smad2 for specificity (2004), J. Biol. Chem., 279, 35781-35787.
[Ungefroren 2005] Ungefroren, H.; Groth, S.; Ruhnke, M.; Kalthoff, H.; Fandrich, F. Transforming growth factor-beta (TGF-beta) type I receptor/ALK5-dependent activation of the GADD45beta gene mediates the induction of biglycan expression by TGF-beta (2005), J. Biol. Chem., 280, 2644-2652.
[Lux 2005] Lux, A.; Beil, C.; Majety, M.; Barron, S.; Gallione, C.J.; Kuhn, H.M.; Berg, J.N.; Kioschis, P.; Marchuk, D.A.; Hafner, M. Human retroviral gag- and gag-pol-like proteins interact with the transforming growth factor-beta receptor activin receptor-like kinase 1 (2005), J. Biol. Chem., 280, 8482-8493.
[Forrester 2004] Forrester, S.G.; Warfel, P.W.; Pearce, E.J. Tegumental expression of a novel type II receptor serine/threonine kinase (SmRK2) in Schistosoma mansoni (2004), Mol. Biochem. Parasitol., 136, 149-156.
[Goumans 2003] Goumans, M.J.; Valdimarsdottir, G.; Itoh, S.; Lebrin, F.; Larsson, J.; Mummery, C.; Karlsson, S.; ten Dijke, P. Activin receptor-like kinase (ALK)1 is an antagonistic mediator of lateral TGFbeta/ALK5 signaling (2003), Mol. Cell, 12, 817-828.
[Mazerbourg 2004] Mazerbourg, S.; Klein, C.; Roh, J.; Kaivo-Oja, N.; Mottershead, D.G.; Korchynskyi, O.; Ritvos, O.; Hsueh, A.J. Growth differentiation factor-9 signaling is mediated by the type I receptor, activin receptor-like kinase 5 (2004), Mol. Endocrinol., 18, 653-665.
[Halder 2005] Halder, S.K.; Beauchamp, R.D.; Datta, P.K. A specific inhibitor of TGF-beta receptor kinase, SB-431542, as a potent antitumor agent for human cancers (2005), Neoplasia, 7, 509-521.
[Fink 2003] Fink, S.P.; Mikkola, D.; Willson, J.K.V.; Markowitz, S. TGF-beta-induced nuclear localization of Smad2 and Smad3 in Smad4 null cancer cell lines (2003), Oncogene, 22, 1317-1323.
[Watanabe 2008] Watanabe, R.; Shen, Z.P.; Tsuda, K.; Yamada, Y. Insulin gene is a target in activin receptor-like kinase 7 signaling pathway in pancreatic beta-cells (2008), Biochem. Biophys. Res. Commun., 377, 867-872.
[Kim 2008] Kim, D.K.; Choi, J.H.; An, Y.J.; Lee, H.S. Synthesis and biological evaluation of 5-(pyridin-2-yl)thiazoles as transforming growth factor-beta type1 receptor kinase inhibitors (2008), Bioorg. Med. Chem. Lett., 18, 2122-2127.
[Zhou 2008] Zhou, L.; Nguyen, A.N.; Sohal, D.; Ying Ma, J.; Pahanish, P.; Gundabolu, K.; Hayman, J.; Chubak, A.; Mo, Y.; Bhagat, T.D.; Das, B.; Kapoun, A.M.; Navas, T.A.; Parmar, S.; Kambhampati, S.; Pellagatti, A.; Braunchweig, I.; Zhang, Y.; Wickrema, A.; Medicherla, S.; Boultwood, J.; Platanias, L.C.; Higgins, L.S. Inhibition of the TGF-beta receptor I kinase promotes hematopoiesis in MDS (2008), Blood, 112, 3434-3443.
[Xu 2008a] Xu, Y.; Tabe, Y.; Jin, L.; Watt, J.; McQueen, T.; Ohsaka, A.; Andreeff, M.; Konopleva, M. TGF-beta receptor kinase inhibitor LY2109761 reverses the anti-apoptotic effects of TGF-beta1 in myelo-monocytic leukaemic cells co-cultured with stromal cells (2008), Br. J. Haematol., 142, 192-201.
[Fujiwara 2008] Fujiwara, M.; Yagi, H.; Matsuoka, R.; Akimoto, K.; Furutani, M.; Imamura, S.; Uehara, R.; Nakayama, T.; Takao, A.; Nakazawa, M.; Saji, T. Implications of mutations of activin receptor-like kinase 1 gene (ALK1) in addition to bone morphogenetic protein receptor II gene (BMPR2) in children with pulmonary arterial hypertension (2008), Circ. J., 72, 127-133.
[Bueno 2008] Bueno, L.; de Alwis, D.P.; Pitou, C.; Yingling, J.; Lahn, M.; Glatt, S.; Troconiz, I.F. Semi-mechanistic modelling of the tumour growth inhibitory effects of LY2157299, a new type I receptor TGF-beta kinase antagonist, in mice (2008), Eur. J. Cancer, 44, 142-150.
[Zhao 2008] Zhao, S.; Ammanamanchi, S.; Brattain, M.; Cao, L.; Thangasamy, A.; Wang, J.; Freeman, J.W. Smad4-dependent TGF-beta signaling suppresses RON receptor tyrosine kinase-dependent motility and invasion of pancreatic cancer cells (2008), J. Biol. Chem., 283, 11293-11301.
[Young 2008] Young, J.M.; Juengel, J.L.; Dodds, K.G.; Laird, M.; Dearden, P.K.; McNeilly, A.S.; McNatty, K.P.; Wilson, T. The activin receptor-like kinase 6 Booroola mutation enhances suppressive effects of bone morphogenetic protein 2 (BMP2), BMP4, BMP6 and growth and differentiation factor-9 on FSH release from ovine primary pituitary cell cultures (2008), J. Endocrinol., 196, 251-261.
[Xu 2008b] Xu, G.; Bernaudo, S.; Fu, G.; Lee, D.Y.; Yang, B.B.; Peng, C. Cyclin G2 is degraded through the ubiquitin-proteasome pathway and mediates the antiproliferative effect of activin receptor-like kinase 7 (2008), Mol. Biol. Cell, 19, 4968-4979.
[Haneen 2009] Haneen, S.; Johanna, H.; Ulrich, G.; Jens, S.S.; Frank, R.; Karl, H.; Peter, B. Mutation analysis of "Endoglin" and "Activin receptor-like kinase" genes in German patients with hereditary hemorrhagic telangiectasia and the value of rapid genotyping using an allele-specific PCR-technique (2009), BMC Med. Genet., 10, 53.
[Long 2009] Long, L.; Crosby, A.; Yang, X.; Southwood, M.; Upton, P.D.; Kim, D.K.; Morrell, N.W. Altered bone morphogenetic protein and transforming growth factor-beta signaling in rat models of pulmonary hypertension: potential for activin receptor-like kinase-5 inhibition in prevention and progression of disease (2009), Circulation, 119, 566-576.
[Upton 2009] Upton, P.D.; Davies, R.J.; Trembath, R.C.; Morrell, N.W. Bone morphogenetic protein (BMP) and activin type II receptors balance BMP9 signals mediated by activin receptor-like kinase-1 in human pulmonary artery endothelial cells (2009), J. Biol. Chem., 284, 15794-15804.
[Mahmoud 2009] Mahmoud, M.; Borthwick, G.M.; Hislop, A.A.; Arthur, H.M. Endoglin and activin receptor-like-kinase 1 are co-expressed in the distal vessels of the lung: implications for two familial vascular dysplasias, HHT and PAH (2009), Lab. Invest., 89, 15-25.
[Li 2008] Li, L.; Zhao, X.Y.; Wang, B.E. Down-regulation of transforming growth factor beta 1/activin receptor-like kinase 1 pathway gene expression by herbal compound 861 is related to deactivation of LX-2 cells (2008), World J. Gastroenterol., 14, 2894-2899.
[Zhou 2011] Zhou, L.; McMahon, C.; Bhagat, T.; Alencar, C.; Yu, Y.; Fazzari, M.; Sohal, D.; Heuck, C.; Gundabolu, K.; Ng, C.; Mo, Y.; Shen, W.; Wickrema, A.; Kong, G.; Friedman, E.; Sokol, L.; Mantzaris, I.; Mantzaris, G.; Pellagatti, A.; Boultwood, J.; Platanias, L.C.; Steidl, U.; Yan, L.; Yingling, J.M.; Lahn, M.M. Reduced SMAD7 leads to overactivation of TGF-beta signaling in MDS that can be reversed by a specific inhibitor of TGF-beta receptor I kinase (2011), Cancer Res., 71, 955-963.
[Chen 2016] Chen, C.L.; Kao, Y.C.; Yang, P.H.; Sung, P.J.; Wen, Z.H.; Chen, J.J.; Huang, Y.B.; Chen, P.Y. A small dibromotyrosine derivative purified from Pseudoceratina sp. suppresses TGF-beta responsiveness by inhibiting TGF-beta type I receptor serine/threonine kinase activity (2016), J. Cell. Biochem., 117, 2800-2814.
[Sun 2013] Sun, X.L.; Yu, Q.Y.; Tang, L.L.; Ji, W.; Bai, X.; Cai, H.; Liu, X.F.; Ding, X.D.; Zhu, Y.M. GsSRK, a G-type lectin S-receptor-like serine/threonine protein kinase, is a positive regulator of plant tolerance to salt stress (2013), J. Plant Physiol., 170, 505-515.
[Liu 2018] Liu, J.; Cao, D.; Liu, Y.; Li, Z.; Si, Y.; Wang, Z.; Zhang, Q.; Yu, H.; Wang, X. Expression and functional analysis of receptor-interacting serine/threonine kinase 2 (RIP2) in Japanese flounder (Paralichthys olivaceus) (2018), Fish Shellfish Immunol., 75, 327-335 .
[Ota 2018] Ota, M.; Tahara, T.; Otsuka, T.; Jing, W.; Nomura, T.; Hayashi, R.; Shimasaki, T.; Nakamura, M.; Shibata, T.; Arisawa, T. Association between receptor interacting serine/threonine kinase 2 polymorphisms and gastric cancer susceptibility (2018), Oncol. Lett., 15, 3772-3778 .
[Li 2020] Li, W.; Tang, Q.; Dai, N.; Feng, W.; Xie, C.; Cheng, G.; Liu, X.; Zhang, W.; Hu, X.; Gu, C. Receptor-interacting serine/threonine kinase 1- and 3-dependent inflammation induced in lungs of chicken infected with Pasteurella multocida (2020), Sci. Rep., 10, 6340 .